# CCDC51
Organism: Homo sapiens
Identifier: Q96ER9
Protein name: Mitochondrial potassium channel

Regulation collected from pathway and interaction resources:
AR (Androgen receptor) regulates transcription of CCDC51 [HTRIdb; PMID 20610535]
TP73 (Tumor protein p73) regulates transcription of CCDC51 [HTRIdb; PMID 21245298]

Intercellular roles and location: intracellular, transmembrane, transmembrane predicted